EC 5.4.2.8: phosphomannomutase (BRENDA) (part 2 of 3)
Reaction: alpha-D-glucose 1-phosphate = D-glucose 6-phosphate

Protein in Arabidopsis thaliana: PMM (O80840) [Qian 2007]; studied in [Hoeberichts 2008]; PMM (O80840) (syncytia induced by nematode Heterodera schachtii) [Siddique 2009]
Substrates and products in Arabidopsis thaliana: D-glucose 1-phosphate -> D-glucose 6-phosphate (reaction with mannose 1-phosphate is more efficient than with D-glucose-1-phosphate) [Qian 2007]; D-Mannose 1-phosphate <=> D-Mannose 6-phosphate (reaction with mannose 1-phosphate is more efficient than with D-glucose-1-phosphate) [Qian 2007]; D-mannose 6-phosphate <=> D-mannose 1-phosphate [Qian 2007]; alpha-D-mannose 1-phosphate <=> alpha-D-mannose 6-phosphate [Hoeberichts 2008]
Activators (+) in Arabidopsis thaliana: D-Glucose 1,6-bisphosphate (in presence of 0.02 and 0.2 mM mannose 1-phosphate substrate, half-maximal stimulation of recombinant enzyme at 0.004 and 0.008 mM D-glucose 1,6-bisphosphate) [Qian 2007]
KM in Arabidopsis thaliana: 0.0297 mM for D-mannose 1-phosphate (30°C, pH 7.5) [Qian 2007]; 0.0654 mM for D-glucose 1-phosphate (30°C, pH 7.5) [Qian 2007]; 0.068 mM for alpha-D-mannose 1-phosphate (mutant enzyme G7R/R37Q, at 28°C) [Hoeberichts 2008]; 0.111 mM for alpha-D-mannose 1-phosphate (mutant enzyme R37Q, at 28°C) [Hoeberichts 2008]; 0.2 mM for alpha-D-mannose 1-phosphate (wild type enzyme, at 28°C) [Hoeberichts 2008]; 0.204 mM for alpha-D-mannose 1-phosphate (mutant enzyme G7R/R37Q, at 18°C) [Hoeberichts 2008]; 0.229 mM for alpha-D-mannose 1-phosphate (mutant enzyme G7R, at 28°C) [Hoeberichts 2008]; 0.294 mM for alpha-D-mannose 1-phosphate (mutant enzyme R37Q, at 18°C) [Hoeberichts 2008]; 0.387 mM for alpha-D-mannose 1-phosphate (wild type enzyme, at 18°C) [Hoeberichts 2008]; 0.475 mM for alpha-D-mannose 1-phosphate (mutant enzyme G7R, at 18°C) [Hoeberichts 2008]
kcat in Arabidopsis thaliana: 0.18 s-1 for alpha-D-mannose 1-phosphate (mutant enzyme G7R/R37Q, at 18°C) [Hoeberichts 2008]; 0.24 s-1 for alpha-D-mannose 1-phosphate (mutant enzyme G7R/R37Q, at 28°C) [Hoeberichts 2008]; 0.44 s-1 for alpha-D-mannose 1-phosphate (mutant enzyme R37Q, at 18°C) [Hoeberichts 2008]; 0.67 s-1 for alpha-D-mannose 1-phosphate (mutant enzyme R37Q, at 28°C) [Hoeberichts 2008]; 4.13 s-1 for alpha-D-mannose 1-phosphate (wild type enzyme, at 18°C) [Hoeberichts 2008]; 4.18 s-1 for alpha-D-mannose 1-phosphate (mutant enzyme G7R, at 18°C) [Hoeberichts 2008]; 10.01 s-1 for alpha-D-mannose 1-phosphate (wild type enzyme, at 28°C) [Hoeberichts 2008]; 10.31 s-1 for alpha-D-mannose 1-phosphate (mutant enzyme G7R, at 28°C) [Hoeberichts 2008]
Source tissue in Arabidopsis thaliana: enzyme is constitutively expressed in both vegetative and reproductive organs [Qian 2007]; leaf [Hoeberichts 2008]; root [Siddique 2009]; seedling [Siddique 2009]
Variants in Arabidopsis thaliana: expression as green fluorescent protein fusion protein in Arabidospsis thaliana increases ascorbic acid content by 25-33% [Qian 2007]; G7R (mutant exhibits activity similar to wild type enzyme) [Hoeberichts 2008]; G7R/R37Q (temperature-sensitive Arabidopsis thaliana PMM-12 mutant (G7R/R37Q) has lower PMM protein and enzyme activity levels than the wild type enzyme) [Hoeberichts 2008]; R37Q (mutant exhibits decreased activity similar to wild type enzyme) [Hoeberichts 2008]
Subunits in Arabidopsis thaliana: x * 27700, calculated and MALDI-TOF [Qian 2007]
Molecular weight in Arabidopsis thaliana: 27700 Da (x * 27700, calculated and MALDI-TOF) [Qian 2007]
pH optimum in Arabidopsis thaliana: 7.1 (95% of maximum activity) [Qian 2007]; 7.5 [Qian 2007]
Temperature optimum in Arabidopsis thaliana: 30 °C [Qian 2007]
Cloning in Arabidopsis thaliana: expression in Escherichia coli with His-tag, expression as green fluorescent protein fusion protein in Arabidospsis thaliana [Qian 2007]; expressed in Escherichia coli strain BL21(DE3)pLysE cells [Hoeberichts 2008]; expression in Agrobacterium tumefaciens [Siddique 2009]
Purification in Arabidopsis thaliana: Talon metal affinity resin chromatography [Hoeberichts 2008]
Names used in Arabidopsis thaliana: PMM [Hoeberichts 2008]; phosphomannomutase [Siddique 2009]

Protein in Acinetobacter haemolyticus: studied in [Kaur 2015]
Substrates and products in Acinetobacter haemolyticus: alpha-D-glucose 1-phosphate -> D-glucose 6-phosphate [Kaur 2015]; alpha-D-mannose 1-phosphate -> D-mannose 6-phosphate [Kaur 2015]
Inhibitors (-) in Acinetobacter haemolyticus: ADP (50% inhibition at 5 mM) [Kaur 2015]; ATP (20% inhibition at 5 mM) [Kaur 2015]; Ca2+ (50% inhibition at 5 mM) [Kaur 2015]; Co2+ (78% inhibition at 5 mM) [Kaur 2015]; D-fructose 6-phosphate (38% inhibition at 5 mM) [Kaur 2015]; D-Glucose 1,6-bisphosphate (90% inhibition at 5 mM) [Kaur 2015]; Li+ (complete inhibition at 5 mM) [Kaur 2015]; not inhibited by Mg2+, D-glucose 6-phosphate, and EDTA [Kaur 2015]; Ni2+ (96% inhibition at 5 mM) [Kaur 2015]; UDP-D-glucose (65% inhibition at 5 mM) [Kaur 2015]; Zn2+ (complete inhibition at 5 mM) [Kaur 2015]
IC50 in Acinetobacter haemolyticus: 5 mM for ADP (at pH 7.5 and 35°C) [Kaur 2015]; 5 mM for Ca2+ (at pH 7.5 and 35°C) [Kaur 2015]
KM in Acinetobacter haemolyticus: 0.017 mM for alpha-D-mannose 1-phosphate (at pH 7.5 and 35°C) [Kaur 2015]; 0.028 mM for alpha-D-glucose 1-phosphate (at pH 7.5 and 35°C) [Kaur 2015]
Specific activity in Acinetobacter haemolyticus: 45.1 µmol/min/mg (cell lysate, at pH 7.5 and 35°C) [Kaur 2015]; 1548 µmol/min/mg (after 34.4fold purification, at pH 7.5 and 35°C) [Kaur 2015]
Subunits in Acinetobacter haemolyticus: x * 50000, SDS-PAGE [Kaur 2015]
pH optimum in Acinetobacter haemolyticus: 7.5 [Kaur 2015]
pH range in Acinetobacter haemolyticus: 3-9 (about 3% activity at pH 3.0-4.0, about 10% activity at pH 5.0, about 80% activity at pH 6.0, 100% activity at pH 7.5, about 30% activity at pH 8.0, about 10% activity at pH 9.0) [Kaur 2015]
Temperature optimum in Acinetobacter haemolyticus: 35 °C [Kaur 2015]
Temperature range in Acinetobacter haemolyticus: 15-50 °C (about 10% activity at 10°C, about 30% activity at 20°C, about 60% activity at 25°C, about 80% activity at 30°C, 100% activity at 35°C, about 35% activity at 40°C, about 10% activity at 50°C) [Kaur 2015]
Purification in Acinetobacter haemolyticus: ammonium sulfate precipitation, ion exchange column chromatography, and Sephacryl S-100 gel filtration [Kaur 2015]
Names used in Acinetobacter haemolyticus: PGM/PMM (bifunctional enzyme) [Kaur 2015]; phosphoglucomutase/phosphomannomutase (bifunctional enzyme) [Kaur 2015]

Protein in Pyrococcus horikoshii: studied in [Akutsu 2005]
Substrates and products in Pyrococcus horikoshii: D-glucose-1-phosphate <=> D-glucose-6-phosphate [Akutsu 2005]; D-mannose-1-phosphate <=> D-mannose-6-phosphate [Akutsu 2005]
Metals and ions in Pyrococcus horikoshii: Ca2+ 1% relative activity [Akutsu 2005]; Co2+ 44% relative activity [Akutsu 2005]; Mg2+ 100% relative activity [Akutsu 2005]; Mn2+ 20% relative activity [Akutsu 2005]; no detectable activity after addition of 0.1 mM EDTA [Akutsu 2005]; Ni2+ 15% relative activity [Akutsu 2005]
Variants in Pyrococcus horikoshii: S101A mutant protein PH0923S101A to investigate the role of the serine residue [Akutsu 2005]
Molecular weight in Pyrococcus horikoshii: 50000 SDS-PAGE [Akutsu 2005]
Cloning in Pyrococcus horikoshii: expression in Escherichia coli [Akutsu 2005]
Purification in Pyrococcus horikoshii: nickel-affinity column chromatography [Akutsu 2005]
Names used in Pyrococcus horikoshii: PMM/PGM bifunctional enzyme [Akutsu 2005]
KM (mM) in Pyrococcus horikoshii: KM mannose-1-phosphate isoenzyme PH0923S101A not detectable, 37°C [Akutsu 2005]; 0.0915 D-mannose-1-phosphate isoenzyme PH0923, 37°C [Akutsu 2005]; 0.0952 D-glucose-1-phosphate isoenzyme PH0923, 65°C [Akutsu 2005]; 0.127 D-glucose-1-phosphate isoenzyme PH0923S101A, 65°C [Akutsu 2005]
Specific activity (µmol/min/mg) in Pyrococcus horikoshii: isoenzyme PH0923 PGM Vmax 24, 65°C [Akutsu 2005]; isoenzyme PH0923 PMM Vmax 0.7, 37°C [Akutsu 2005]; isoenzyme PH0923S101A PGM Vmax 0.4, 65°C [Akutsu 2005]; isoenzyme PH0923S101A PMM Vmax not detectable, 37°C [Akutsu 2005]
Temperature Stability [°C] in Pyrococcus horikoshii: 95 longer than 90 min stable [Akutsu 2005]; 100 50% activity after 5 min [Akutsu 2005]
pH Optimum in Pyrococcus horikoshii: 9 [Akutsu 2005]
pH Range in Pyrococcus horikoshii: 7.5 10 [Akutsu 2005]

Protein in Thermococcus kodakarensis: studied in [Rashid 2004]
Substrates and products in Thermococcus kodakarensis: 2-deoxyribose 1-phosphate -> 2-deoxyribose 5-phosphate [Rashid 2004]; 3-phospho-D-glyceric acid -> ? (no mutase activity) [Rashid 2004]; D-fructose-1-phosphate -> D-fructose-6-phosphate (no mutase activity) [Rashid 2004]; D-glucosamine-1-phosphate -> D-glucosamine-6-phosphate (low enzyme activity) [Rashid 2004]; D-glucose-1-phosphate -> D-glucose-6-phosphate (bifunctional enzyme) [Rashid 2004]; D-mannose-1-phosphate -> D-mannose-6-phosphate (bifunctional enzyme) [Rashid 2004]; N-acetyl-D-glucosamine-1-phosphate -> N-acetyl-D-glucosamine-6-phosphate (no mutase activity) [Rashid 2004]
Metals and ions in Thermococcus kodakarensis: Mg2+ [Rashid 2004]; Ni2+, Mn2+ and Zn2+ at a concentration of 1 mM can also support activity, although to a lesser extent [Rashid 2004]
KM in Thermococcus kodakarensis: 3 mM for D-glucose-1-phosphate (90°C) [Rashid 2004]; 3.2 mM for D-mannose-1-phosphate (90°C) [Rashid 2004]; 3.5 mM for 2-deoxyribose-1-phosphate (90°C) [Rashid 2004]
Specific activity in Thermococcus kodakarensis: 2-deoxyribose-1-phosphate Vmax 0.230, 90°C [Rashid 2004]; D-glucose-1-phosphate Vmax 0.690, 90°C, pH 7.0 [Rashid 2004]; D-mannose-1-phosphate Vmax 0.401, 90°C [Rashid 2004]
Subunits in Thermococcus kodakarensis: tetramer (4 * 49850, protein encoded by gene TK1108, calculated) [Rashid 2004]
Molecular weight in Thermococcus kodakarensis: 49850 Da (4 * 49850, protein encoded by gene TK1108, calculated) [Rashid 2004]; 210000 Da (gel filtration) [Rashid 2004]
pH optimum in Thermococcus kodakarensis: 7 (10mM Mg2+, 90°C) [Rashid 2004]
Temperature optimum in Thermococcus kodakarensis: 90 °C [Rashid 2004]
Thermal stability in Thermococcus kodakarensis: 100 °C (highly stable, half-life of about 85 min in boiling water in presence of 10mM Mg2+) [Rashid 2004]
Cloning in Thermococcus kodakarensis: expression in Escherichia coli [Rashid 2004]
Purification in Thermococcus kodakarensis: heat treatment 85°C, 20 min, anion-exchange, hydrophobic and gel filtration column chromatography [Rashid 2004]
Names used in Thermococcus kodakarensis: PMM/PGM [Rashid 2004]

Protein in Amorphophallus konjac: studied in [Murata 1976]
Substrates and products in Amorphophallus konjac: D-Mannose 1-phosphate -> D-Mannose 6-phosphate [Murata 1976]
Metals and ions in Amorphophallus konjac: Co2+ (72% of the activation relative to Mg2+, maximal activity at 0.5 mM) [Murata 1976]; Mg2+ (required) [Murata 1976]; Mg2+ (maximal activity at 1 mM) [Murata 1976]; Ni2+ (36% of the activation relative to Mg2+, maximal activity at 0.5 mM) [Murata 1976]
Activators (+) in Amorphophallus konjac: alpha-D-glucose 1,6-diphosphate (required) [Murata 1976]
Inhibitors (-) in Amorphophallus konjac: Be2+ (in histidine buffer) [Murata 1976]; Co2+ (weak) [Murata 1976]; Cu2+ (in Tris buffer, no inhibition in histidine buffer) [Murata 1976]; mannose 1-phosphate (at high concentrations, competitive with respect to glucose-1,6-diphosphate, Ki: 1.2 mM) [Murata 1976]; Ni2+ (weak) [Murata 1976]; Zn2+ (in Tris buffer, no inhibition in histidine buffer) [Murata 1976]
KM in Amorphophallus konjac: 0.2 mM for mannose 1-phosphate [Murata 1976]
Specific activity in Amorphophallus konjac: 6.105 µmol/min/mg [Murata 1976]
Source tissue in Amorphophallus konjac: corm [Murata 1976]
Molecular weight in Amorphophallus konjac: 62000 Da (gel filtration) [Murata 1976]
pH optimum in Amorphophallus konjac: 6.5-7 [Murata 1976]
Temperature optimum in Amorphophallus konjac: 40 °C [Murata 1976]
pH stability in Amorphophallus konjac: 7.5 (maximal stability) [Murata 1976]
Thermal stability in Amorphophallus konjac: 38 °C (50% loss of activity within a few min, completely protected from heat inactivation by 1 mM mannose 1-phosphate, 0.01 mM glucose 1,6-diphosphate or 1 mM fructose 1,6-diphosphate. In presence of 1 mM Mg2+: 50% loss of activity after 17 min) [Murata 1976]
Stability in Amorphophallus konjac: Mg2+ stabilizes [Murata 1976]
Storage in Amorphophallus konjac: -20°C, stable for at least 2 months [Murata 1976]

Protein in Laminaria digitata: studied in [Jackson 2022]
Natural substrates and products in Laminaria digitata: alpha-D-glucose 1-phosphate -> D-glucose 6-phosphate [Jackson 2022]; alpha-D-mannose 1-phosphate -> D-mannose 6-phosphate [Jackson 2022]
Metals and ions in Laminaria digitata: Mg2+ (promotes both phosphoglucomutase and phosphomannomutase activities of the enzyme. 10 mM is used in assay conditions) [Jackson 2022]; Mn2+ (enhances the phosphoglucomutase activity of the enzyme) [Jackson 2022]; Zn2+ (enhances the phosphoglucomutase activity of the enzyme) [Jackson 2022]
Activators (+) in Laminaria digitata: D-Glucose 1,6-bisphosphate (0.1 mM used in assay conditions) [Jackson 2022]
Inhibitors (-) in Laminaria digitata: Ca2+ (has a negative effect on phosphomannomutase activity relative to the control) [Jackson 2022]; Co2+ (has a negative effect on phosphomannomutase activity relative to the control) [Jackson 2022]; Li2+ (has a negative effect on phosphomannomutase activity relative to the control) [Jackson 2022]; Na+ (has a negative effect on phosphomannomutase activity relative to the control) [Jackson 2022]; NaCl (both the enzyme's phosphoglucomutase and phosphomannomutase activities decrease at increased NaCl concentrations, with phosphomannomutase displaying slightly higher levels of relative activity (55% relative activity at 0.2 M NaCl) than phosphoglucomutase (43% relative activity at 0.2 M); but as NaCl concentrations increase, similar decreases in relative phosphoglucomutase and phosphomannomutase activities are evident) [Jackson 2022]
Subunits in Laminaria digitata: x * 92180, maltose-binding protein-tagged enzyme, SDS-PAGE [Jackson 2022]
pH optimum in Laminaria digitata: 8 [Jackson 2022]
pH range in Laminaria digitata: 7.5-8.5 (more than 50% activity between pH 7.5 and 8.5) [Jackson 2022]
Temperature optimum in Laminaria digitata: 45 °C [Jackson 2022]
Temperature range in Laminaria digitata: 25-50 °C (more than 50% activity between 25 and 50°C) [Jackson 2022]
Thermal stability in Laminaria digitata: 45-70 °C (the enzyme is stable at 45°C, with a reduction in relative phosphoglucomutase activity of 61.36%. 19.7, 7.17, 1.43, and 0.72%, respectively, being observed for every 5°C increase in temperature up to 70°C. In contrast, the phosphomannomutase activity is slightly less influenced by increases in temperature, with relative activities being reduced to 93.84, 51.66, 5.21, 4.98, and 3.79%, respectively, over the sample temperature range) [Jackson 2022]
Cloning in Laminaria digitata: expressed in Escherichia coli BL21(DE3) cells [Jackson 2022]
Purification in Laminaria digitata: maltose-binding protein Trap column chromatography and Superdex 200 gel filtration [Jackson 2022]
Names used in Laminaria digitata: 10L6AlgC (bifunctional enzyme with phosphomannomutase/phosphoglucomutase activities) [Jackson 2022]; PGM [Jackson 2022]; PMM [Jackson 2022]

Protein in Oryctolagus cuniculus: studied in [Guha 1985]
Natural substrates and products in Oryctolagus cuniculus: D-mannose 6-phosphate -> D-mannose 1-phosphate (the enzyme produces mannose 1-phosphate for the synthesis of mannose-1,6-diphosphate as well as of GDPmannose) [Guha 1985]
Substrates and products in Oryctolagus cuniculus: D-Mannose 1-phosphate -> D-Mannose 6-phosphate (r) [Guha 1985]; Glucose 1-phosphate -> Glucose 6-phosphate [Guha 1985]
Metals and ions in Oryctolagus cuniculus: Co2+ (divalent cation required, at 2.0 mM 57% of the activation relative to Mg2+) [Guha 1985]; Mg2+ (divalent cation required, Mg2+ is most effective) [Guha 1985]; Mg2+ (maximal activation at 2.0 mM) [Guha 1985]; Mn2+ (divalent cation required, at 2.0 mM 7% of the activation relative to Mg2+) [Guha 1985]; Ni2+ (divalent cation required, at 2.0 mM 22% of the activation relative to Mg2+) [Guha 1985]
Activators (+) in Oryctolagus cuniculus: alpha-D-glucose 1,6-diphosphate (or alpha-D-mannose 1,6-diphosphate required) [Guha 1985]; alpha-D-glucose 1,6-diphosphate (Km: 0.0003 mM) [Guha 1985]; alpha-D-Mannose 1,6-diphosphate (Km: 0.0003 mM) [Guha 1985]; alpha-D-Mannose 1,6-diphosphate (or alpha-D-glucose 1,6-diphosphate required) [Guha 1985]
Inhibitors (-) in Oryctolagus cuniculus: 2-deoxyglucose 6-phosphate [Guha 1985]; glucose 6-phosphate (poor, competitive with respect to mannose 6-phosphate) [Guha 1985]
KM in Oryctolagus cuniculus: 0.016 mM for mannose 1-phosphate (in presence of glucose 1,6-diphosphate) [Guha 1985]; 0.022 mM for glucose 1-phosphate [Guha 1985]; 0.074 mM for mannose 6-phosphate (in presence of glucose 1,6-diphosphate) [Guha 1985]
Source tissue in Oryctolagus cuniculus: brain [Guha 1985]

Protein in Trypanosoma brucei: F4NCC2 (gene PMM) [Bandini 2012]
Natural substrates and products in Trypanosoma brucei: alpha-D-mannose 1-phosphate -> D-mannose 6-phosphate [Bandini 2012]; the enzyme exhibits the function of phosphoglucomutase, EC 5.4.2.2, whose gene is lost in Trypanosoma brucei, together with phosphomannomutase, EC 5.4.2.8, producing D-glucose 1-phosphate from D-glucose 6-phosphate, kinetics, overview [Bandini 2012]
KM in Trypanosoma brucei: 0.327 mM for alpha-D-mannose 1-phosphate (pH 7.3, 37°C) [Bandini 2012]
kcat/KM in Trypanosoma brucei: 37 mM-1 s-1 for alpha-D-mannose 1-phosphate (pH 7.3, 37°C) [Bandini 2012]
Function in Trypanosoma brucei: evolution (the enzyme belongs to the alpha-D-phosphohexomutase superfamily of enzymes) [Bandini 2012]; the cap domain contributes the residues involved in substrate recognition, E119, R121, M124, N126, R132, R139, S177, so that the active site is located in the groove at the interface of the core and cap domains [Bandini 2012]; physiological function (the enzyme is essential for parasite growth. It takes over the function of phosphoglucomutase, EC 5.4.2.2, whose gene is lost in Trypanosoma brucei, together with phosphoacetylglucosamine mutase, EC 5.4.2.3, producing D-glucose 1-phosphate from D-glucose 6-phosphate, kinetics, overview) [Bandini 2012]
Localisation in Trypanosoma brucei: glycosome (blood stream parasite form) [Bandini 2012]
Source tissue in Trypanosoma brucei: quantitative proteomic analysis show that the TbPMM protein is present in both life cycle stages, procyclic and bloodstream forms [Bandini 2012]
Variants in Trypanosoma brucei: RNAi knockdown of gene TbPMM, construction of a cell line expressing tetracycline inducible double-stranded RNA targeting TbPMM, induction of dsRNA targeting TbPMM results in a 68% knockdown of TbPMM mRNA after 48 h and a reduction of growth rate that leads to cell death after 72 h, phenotypes, overview [Bandini 2012]
pH optimum in Trypanosoma brucei: 6.5 [Bandini 2012]
pH range in Trypanosoma brucei: 4-8 (activity range, inactive above and below) [Bandini 2012]
Temperature optimum in Trypanosoma brucei: 37 °C (assay at) [Bandini 2012]
Crystal structure in Trypanosoma brucei: purified recombinant detagged enzyme, hanging drop vapour diffusion, from 2 M (NH4)2SO4, 0.2 M NaCl, 0.1 M sodium cacodylate, pH 6.0, 20°C, X-ray diffraction structure determination and analysis at 1.86 A resolution, molecular replacement using a modified form of the Leishmania mexicana enzyme, PDB ID 2i54 [Bandini 2012]
Cloning in Trypanosoma brucei: gene PMM, DNA and amino acid sequence determination and analysis, expression of His6-tagged enzyme in Escherichia coli [Bandini 2012]
Purification in Trypanosoma brucei: recombinant His6-tagged enzyme from Escherichia coli by nickel affinity chromatography and gel filtration, removal of the His-tag by TEV protease [Bandini 2012]
Names used in Trypanosoma brucei: PMM [Bandini 2012]

Protein in Sphingobium chungbukense: studied in [Yoon 2008]
Substrates and products in Sphingobium chungbukense: alpha-D-glucose 1-phosphate -> alpha-D-glucose 6-phosphate [Yoon 2008]; alpha-D-mannose 1-phosphate -> alpha-D-mannose 6-phosphate (preferred substrate) [Yoon 2008]
Metals and ions in Sphingobium chungbukense: Mg2+ (highest activity in the presence of Mg2+) [Yoon 2008]
KM in Sphingobium chungbukense: 0.1569 mM for alpha-D-mannose 1-phosphate (in 50 mM Tris-HCl (pH 7.5), at 37°C) [Yoon 2008]; 0.4516 mM for alpha-D-glucose 1-phosphate (in 50 mM Tris-HCl (pH 7.5), at 37°C) [Yoon 2008]
kcat in Sphingobium chungbukense: 82.93 s-1 for alpha-D-glucose 1-phosphate (in 50 mM Tris-HCl (pH 7.5), at 37°C) [Yoon 2008]; 134.9 s-1 for alpha-D-mannose 1-phosphate (in 50 mM Tris-HCl (pH 7.5), at 37°C) [Yoon 2008]
Subunits in Sphingobium chungbukense: homodimer (2 * 51000, SDS-PAGE) [Yoon 2008]
Molecular weight in Sphingobium chungbukense: 51000 Da (2 * 51000, SDS-PAGE) [Yoon 2008]; 105400 Da (native enzyme, non-denaturing PAGE) [Yoon 2008]
pH optimum in Sphingobium chungbukense: 7.5 [Yoon 2008]
pH range in Sphingobium chungbukense: 7-9 [Yoon 2008]
Cloning in Sphingobium chungbukense: expressed in Escherichia coli BL21(DE3) cells [Yoon 2008]
Purification in Sphingobium chungbukense: nickel-chelating resin chromatography [Yoon 2008]
Names used in Sphingobium chungbukense: PGM/PMM [Yoon 2008]; SP-2 (bifunctional enzyme with phosphoglucomutase and phosphomannomutase activities) [Yoon 2008]

Protein in Cassia corymbosa: studied in [Small 1979]
Substrates and products in Cassia corymbosa: D-Mannose 1-phosphate -> D-Mannose 6-phosphate (r) [Small 1979]
Metals and ions in Cassia corymbosa: Mg2+ (required) [Small 1979]; Mg2+ (maximal activation at 2.5 mM) [Small 1979]
Activators (+) in Cassia corymbosa: alpha-D-glucose 1,6-diphosphate (Km: 0.00087 mM) [Small 1979]; alpha-D-glucose 1,6-diphosphate (or alpha-D-mannose 1,6-diphosphate required) [Small 1979]; alpha-D-Mannose 1,6-diphosphate (or alpha-D-glucose 1,6-diphosphate required) [Small 1979]; alpha-D-Mannose 1,6-diphosphate (Km: 0.0025 mM) [Small 1979]; histidine (required, maximal activation at 10 mM) [Small 1979]
KM in Cassia corymbosa: 0.15 mM for D-mannose 1-phosphate [Small 1979]; 0.3-0.5 mM for D-mannose 6-phosphate [Small 1979]
Source tissue in Cassia corymbosa: seed (developing) [Small 1979]
Molecular weight in Cassia corymbosa: 41000 Da (density gradient ultracentrifugation) [Small 1979]; 58000 Da (gel filtration) [Small 1979]
pH optimum in Cassia corymbosa: 6.5-7 [Small 1979]
pH range in Cassia corymbosa: 5.5-7.6 (50% of maximal activity at pH 5.5 and at pH 7.6) [Small 1979]

Protein in Mus musculus: studied in [Veiga-da-Cunha 2008, Higashidani 2009]
Natural substrates and products in Mus musculus: alpha-D-mannose 1-phosphate <=> D-mannose 6-phosphate [Higashidani 2009]
Substrates and products in Mus musculus: alpha-D-glucose 1,6-bisphosphate -> ? [Veiga-da-Cunha 2008]; alpha-D-mannose 1-phosphate -> alpha-D-mannose 6-phosphate [Veiga-da-Cunha 2008]; PMM1 is less specific: it has nearly equal phosphomannomutase and phosphoglucomutase activities as well as a modest glucose-1,6-bisphosphatase activity corresponding to about 3% of its phosphomannomutase activity [Veiga-da-Cunha 2008]
Inhibitors (-) in Mus musculus: IMP (IMP stimulates by more than 100fold the intrinsic glucose-1,6-bisphosphatase activity of recombinant PMM1 while inhibiting its phosphoglucomutase activity) [Veiga-da-Cunha 2008]
Source tissue in Mus musculus: brain [Veiga-da-Cunha 2008]; fibroblast [Higashidani 2009]
Cloning in Mus musculus: expressed in Escherichia coli BL21(DE3) cells and HEK-293T cells [Veiga-da-Cunha 2008]
Purification in Mus musculus: Ni-NTA column chromatography [Veiga-da-Cunha 2008]
Names used in Mus musculus: IMP-sensitive glucose-1,6-bisphosphatase [Veiga-da-Cunha 2008]; phosphomannomutase 1 [Veiga-da-Cunha 2008]; PMM1 (multifunctional enzyme) [Veiga-da-Cunha 2008]; phosphomannomutase [Higashidani 2009]; PMM [Higashidani 2009]

Protein in Sphingomonas sanxanigenens: pgmG (M1T754) (gene pgmG) [Huang 2013]
Natural substrates and products in Sphingomonas sanxanigenens: alpha-D-mannose 1-phosphate -> D-mannose 6-phosphate [Huang 2013]; bifunctional enzyme with phosphoglucomutase and phosphomannomutase, EC 5.4.2.8, activities, the catalytic efficiency is about 15fold higher for glucose 1-phosphate than for mannose 1-phosphate [Huang 2013]
KM in Sphingomonas sanxanigenens: 0.68 mM for alpha-D-mannose 1-phosphate (recombinant His-tagged enzyme, pH 7.6, temperature not specified in the publication) [Huang 2013]
kcat in Sphingomonas sanxanigenens: 2.28 s-1 for alpha-D-mannose 1-phosphate (recombinant His-tagged enzyme, pH 7.6, temperature not specified in the publication) [Huang 2013]
kcat/KM in Sphingomonas sanxanigenens: 3.35 mM-1 s-1 for alpha-D-mannose 1-phosphate (recombinant His-tagged enzyme, pH 7.6, temperature not specified in the publication) [Huang 2013]
Function in Sphingomonas sanxanigenens: physiological function (the enzyme is involved in biosynthesis of sphingans, extracellular polysaccharides) [Huang 2013]
Subunits in Sphingomonas sanxanigenens: x ** 49800, about, sequence calculation [Huang 2013]
pH optimum in Sphingomonas sanxanigenens: 7.6 (assay at) [Huang 2013]
Cloning in Sphingomonas sanxanigenens: gene pgmG, DNA and amino acid sequence determination and analysis, sequence comparisons and phylogenetic analysis, overexpression of the His-tagged enzyme in Escherichia coli strain BL21(DE3), cloning in Escherichia coli strain DH5alpha [Huang 2013]
Purification in Sphingomonas sanxanigenens: recombinant His-tagged enzyme from Escherichia coli strain BL21(DE3) by nickel affinity chromatography [Huang 2013]
Application in Sphingomonas sanxanigenens: food industry (the enzyme is involved in production of sphingans, extracellular polysaccharides used as thickeners, emulsifiers and gelling agents, its overexpression increases the sphingan production of the transformed cell) [Huang 2013]
Names used in Sphingomonas sanxanigenens: PGM/PMM [Huang 2013]; PgmG [Huang 2013]; phosphoglucomutase/phosphomannomutase [Huang 2013]

Protein in Triticum aestivum: PMM (C8CK06), LOC123055260 (C8CK09), LOC123098190 (C8CK10) (PMM (C8CK06): isoform PMM-A1; cultivars Xiaoyan 54 and Chinese Spring; LOC123055260 (C8CK09): isoform PMM-D1; cultivars Xiaoyan 54 and Chinese Spring; LOC123098190 (C8CK10): isoform PMM-D2; cultivars Xiaoyan 54 and Chinese Spring) [Yu 2010]
Substrates and products in Triticum aestivum: alpha-D-mannose 1-phosphate -> alpha-D-mannose 6-phosphate [Yu 2010]
KM in Triticum aestivum: 0.4 mM for alpha-D-mannose 1-phosphate (isoform PMM-D1, 30°C, pH not specified in the publication) [Yu 2010]; 0.46 mM for alpha-D-mannose 1-phosphate (isoform PMM-A1, 37°C, pH not specified in the publication) [Yu 2010]; 0.48 mM for alpha-D-mannose 1-phosphate (isoform PMM-D2, 30°C, pH not specified in the publication) [Yu 2010]
Temperature optimum in Triticum aestivum: 30 °C (isoform PMM-D1) [Yu 2010]; 30 °C (isoform PMM-D2) [Yu 2010]; 37 °C (isoform PMM-A1) [Yu 2010]
Cloning in Triticum aestivum: expressed in Escherichia coli [Yu 2010]
Purification in Triticum aestivum: nickel affinity chromatography column chromatography [Yu 2010]
Names used in Triticum aestivum: PMM [Yu 2010]; PMM-A1 (isoform) [Yu 2010]; PMM-D1 (isoform) [Yu 2010]; PMM-D2 (isoform) [Yu 2010]

Protein in Saccharolobus solfataricus: pmM (Q980S1) [Ray 2005]
Natural substrates and products in Saccharolobus solfataricus: alpha-D-mannose 1-phosphate <=> D-mannose 6-phosphate (it is unclear whether either glucose or mannose phosphate represents the cellular substrate for SsoPHM. The Km values for rSsoPHM toward glucose 6-phosphate and mannose 6-phosphate are in the low millimolar range, significantly higher than that expected for a physiological substrate. Since the protein encoded by sso0207 is the only identifiable phosphohexomutase in the Sulfolbus solfataricus P2 genome, SsoPHM provides the only recognizable avenue for interconverting glucose 6-phosphate and glucose 1-phosphate during glycogen synthesis and breakdown) [Ray 2005]; D-mannose 6-phosphate <=> alpha-D-mannose 1-phosphate (it is unclear whether either glucose or mannose phosphate represents the cellular substrate for SsoPHM. The Km values for rSsoPHM toward glucose 6-phosphate and mannose 6-phosphate are in the low millimolar range, significantly higher than that expected for a physiological substrate. Since the protein encoded by sso0207 is the only identifiable phosphohexomutase in the Sulfolbus solfataricus P2 genome, SsoPHM provides the only recognizable avenue for interconverting glucose 6-phosphate and glucose 1-phosphate during glycogen synthesis and breakdown) [Ray 2005]
Substrates and products in Saccharolobus solfataricus: alpha-D-mannose 1-phosphate -> D-mannose 6-phosphate (the enzyme also catalyzes the interconversion of alpha-D-glucose 1-phosphate to D-glucose 6-phosphate) [Ray 2005]; D-mannose 6-phosphate -> alpha-D-mannose 1-phosphate (the enzyme also catalyzes the interconversion of alpha-D-glucose 1-phosphate to D-glucose 6-phosphate) [Ray 2005]
Metals and ions in Saccharolobus solfataricus: Mg2+ (divalent metal required, preferentially Mn2+ or Mg2+) [Ray 2005]; Mn2+ (divalent metal required, preferentially Mn2+ or Mg2+) [Ray 2005]
Specific activity in Saccharolobus solfataricus: 0.0025 µmol/min/mg (pH 6.5, 65°C) [Ray 2005]
pH optimum in Saccharolobus solfataricus: 6.5 (assay at) [Ray 2005]
Temperature optimum in Saccharolobus solfataricus: 65 °C (assay at) [Ray 2005]
Cloning in Saccharolobus solfataricus: overexpression of histidine-tagged fusion protein in Escherichia coli [Ray 2005]
Names used in Saccharolobus solfataricus: Phosphohexomutase [Ray 2005]; SSO0207 (locus name) [Ray 2005]

References:
[Small 1979] Small, D.M.; Matheson, N.K. Phosphomannomutase and phosphoglucomutase in developing Cassia corymbosa seeds (1979), Phytochemistry, 18, 1147-1150.
[Murata 1976] Murata, T. Purification and some properties of phosphomannomutase from corms of Amorphophallus konjac C. Koch (1976), Plant Cell Physiol., 17, 1099-1109.
[Guha 1985] Guha, S.K.; Rose, Z.B. The synthesis of mannose 1-phosphate in brain (1985), Arch. Biochem. Biophys., 243, 168-173.
[Rashid 2004] Rashid, N.; Kanai, T.; Atomi, H.; Imanaka, T. Among multiple phosphomannomutase gene orthologues, only one gene encodes a protein with phosphoglucomutase and phosphomannomutase activities in Thermococcus kodakaraensis (2004), J. Bacteriol., 186, 6070-6076.
[Akutsu 2005] Akutsu, J.; Zhang, Z.; Tsujimura, M.; Sasaki, M.; Yohda, M.; Kawarabayasi, Y. Characterization of a thermostable enzyme with phosphomannomutase/phosphoglucomutase activities from the hyperthermophilic archaeon Pyrococcus horikoshii OT3 (2005), J. Biochem., 138, 159-166.
[Ray 2005] Ray, W.K.; Keith, S.M.; DeSantis, A.M.; Hunt, J.P.; Larson, T.J.; Helm, R.F.; Kennelly, P.J. A phosphohexomutase from the archaeon Sulfolobus solfataricus is covalently modified by phosphorylation on serine (2005), J. Bacteriol., 187, 4270-4275.
[Qian 2007] Qian, W.; Yu, C.; Qin, H.; Liu, X.; Zhang, A.; Johansen, I.E.; Wang, D. Molecular and functional analysis of phosphomannomutase (PMM) from higher plants and genetic evidence for the involvement of PMM in ascorbic acid biosynthesis in Arabidopsis and Nicotiana benthamiana (2007), Plant J., 49, 399-413.
[Yoon 2008] Yoon, S.; Park, S.; Kim, Y.; Shin, M.; Chong, C.; Choi, J. Cloning and characterization of phosphoglucomutase and phosphomannomutase derived from Sphingomonas chungbukensis DJ77 (2008), J. Biochem., 144, 507-512.
[Veiga-da-Cunha 2008] Veiga-da-Cunha, M.; Vleugels, W.; Maliekal, P.; Matthijs, G.; Van Schaftingen, E. Mammalian phosphomannomutase PMM1 is the brain IMP-sensitive glucose-1,6-bisphosphatase (2008), J. Biol. Chem., 283, 33988-33993.
[Hoeberichts 2008] Hoeberichts, F.A.; Vaeck, E.; Kiddle, G.; Coppens, E.; van de Cotte, B.; Adamantidis, A.; Ormenese, S.; Foyer, C.H.; Zabeau, M.; Inze, D.; Perilleux, C.; Van Breusegem, F.; Vuylsteke, M. A temperature-sensitive mutation in the Arabidopsis thaliana phosphomannomutase gene disrupts protein glycosylation and triggers cell death (2008), J. Biol. Chem., 283, 5708-5718.
[Siddique 2009] Siddique, S.; Endres, S.; Atkins, J.M.; Szakasits, D.; Wieczorek, K.; Hofmann, J.; Blaukopf, C.; Urwin, P.E.; Tenhaken, R.; Grundler, F.M.; Kreil, D.P.; Bohlmann, H. Myo-inositol oxygenase genes are involved in the development of syncytia induced by Heterodera schachtii in Arabidopsis roots (2009), New Phytol., 184, 457-472.
[Higashidani 2009] Higashidani, A.; Bode, L.; Nishikawa, A.; Freeze, H.H. Exogenous mannose does not raise steady state mannose-6-phosphate pools of normal or N-glycosylation-deficient human fibroblasts (2009), Mol. Genet. Metab., 96, 268-272.
[Yu 2010] Yu, C.; Li, Y.; Li, B.; Liu, X.; Hao, L.; Chen, J.; Qian, W.; Li, S.; Wang, G.; Bai, S.; Ye, H.; Qin, H.; Shen, Q.; Chen, L.; Zhang, A.; Wang, D. Molecular analysis of phosphomannomutase (PMM) genes reveals a unique PMM duplication event in diverse Triticeae species and the main PMM isozymes in bread wheat tissues (2010), BMC Plant Biol., 10, 214.
[Huang 2013] Huang, H.; Li, X.; Wu, M.; Wang, S.; Li, G.; Ma, T. Cloning, expression and characterization of a phosphoglucomutase/phosphomannomutase from sphingan-producing Sphingomonas sanxanigenens (2013), Biotechnol. Lett., 35, 1265-1270.
[Bandini 2012] Bandini, G.; Marino, K.; Guether, M.L.; Wernimont, A.K.; Kuettel, S.; Qiu, W.; Afzal, S.; Kelner, A.; Hui, R.; Ferguson, M.A. Phosphoglucomutase is absent in Trypanosoma brucei and redundantly substituted by phosphomannomutase and phospho-N-acetylglucosamine mutase (2012), Mol. Microbiol., 85, 513-534.
[Kaur 2015] Kaur, T.; Ghosh, M. Characterization and upregulation of bifunctional phosphoglucomutase/phosphomannomutase enzyme in an exobiopolymer overproducing strain of Acinetobacter haemolyticus (2015), Microbiol. Res., 181, 8-14 .
[Jackson 2022] Jackson, S.A.; Duan, M.; Zhang, P.; Ihua, M.W.; Stengel, D.B.; Duan, D.; Dobson, A.D.W. Isolation, identification, and biochemical characterization of a novel bifunctional phosphomannomutase/phosphoglucomutase from the metagenome of the brown alga Laminaria digitata (2022), Front. Microbiol., 13, 1000634.